# mmu-miR-343

Organism: Mus musculus
Source: miRTarBase
Content: experimentally tested microRNA to target interactions; genes are those of the organism named

Weak evidence from HITS-CLIP, PMID 19536157 (6):
- Lnpk (lunapark, ER junction formation factor)
- Fbxl16 (F-box and leucine-rich repeat protein 16)
- Alkbh1 (alkB homolog 1, histone H2A dioxygenase)
- Rs1 (retinoschisis (X-linked, juvenile) 1 (human))
- Nr2f2 (nuclear receptor subfamily 2, group F, member 2)
- Kctd1 (potassium channel tetramerisation domain containing 1)

Weak evidence from HITS-CLIP, PMID 21258322 (46):
- Slc4a8 (solute carrier family 4 (anion exchanger), member 8)
- Ptgfr (prostaglandin F receptor)
- Ttl (tubulin tyrosine ligase)
- Rbm14 (RNA binding motif protein 14)
- Zfp839 (zinc finger protein 839)
- Lhfpl4 (lipoma HMGIC fusion partner-like protein 4)
- Pgm5 (phosphoglucomutase 5)
- Nat14 (N-acetyltransferase 14)
- Kcnn1 (potassium intermediate/small conductance calcium-activated channel, subfamily N, member 1)
- Ncoa7 (nuclear receptor coactivator 7)
- Ntrk2 (neurotrophic tyrosine kinase, receptor, type 2)
- Fam81a (family with sequence similarity 81, member A)
- Ptprn2 (protein tyrosine phosphatase receptor type N polypeptide 2)
- Ppil4 (peptidylprolyl isomerase (cyclophilin)-like 4)
- Foxf2 (forkhead box F2)
- Pm20d2 (peptidase M20 domain containing 2)
- Pttg1 (pituitary tumor-transforming gene 1)
- Eif5a (eukaryotic translation initiation factor 5A)
- Rasd2 (RASD family, member 2)
- Zfp229 (zinc finger protein 229)
- Phactr2 (phosphatase and actin regulator 2)
- Nucleolin (nucleolin multifunctional protein)
- Btrc (beta-transducin repeat containing protein)
- Bace1 (beta-site APP cleaving enzyme 1)
- Fam199x (family with sequence similarity 199, X-linked)
- Gpr157 (G protein-coupled receptor 157)
- St3gal2 (ST3 beta-galactoside alpha-2,3-sialyltransferase 2)
- Axl (AXL receptor tyrosine kinase)
- Sox9 (SRY (sex determining region Y)-box 9)
- Wdr59 (WD repeat domain 59)
- Sdc4 (syndecan 4)
- Nav2 (neuron navigator 2)
- Bco1 (beta-carotene oxygenase 1)
- Riok2 (RIO kinase 2)
- Comt (catechol-O-methyltransferase)
- Sema3e (sema domain, immunoglobulin domain (Ig), short basic domain, secreted, (semaphorin) 3E)
- Galnt13 (polypeptide N-acetylgalactosaminyltransferase 13)
- Dzank1 (double zinc ribbon and ankyrin repeat domains 1)
- Exosc1 (exosome component 1)
- Exosc2 (exosome component 2)
- 5730409E04Rik (RIKEN cDNA 5730409E04Rik gene)
- Emx2 (empty spiracles homeobox 2)
- Midn (midnolin)
- Ptgdr (prostaglandin D receptor)
- Grap2 (GRB2-related adaptor protein 2)
- St6galnac1 (ST6 (alpha-N-acetyl-neuraminyl-2,3-beta-galactosyl-1,3)-N-acetylgalactosaminide alpha-2,6-sialyltransferase 1)

Weak evidence from HITS-CLIP, PMID 23142080 (3):
- Csmd1 (CUB and Sushi multiple domains 1)
- Irf6 (interferon regulatory factor 6)
- Kif21b (kinesin family member 21B)

Weak evidence from HITS-CLIP, PMID 23597149 (6):
- Gm20172 (predicted gene, 20172)
- Lpl (lipoprotein lipase)
- Itgam (integrin alpha M)
- Tmem130 (transmembrane protein 130)
- Sri (sorcin)
- Synb (syncytin b)

Weak evidence from HITS-CLIP, PMID 25083871 (5):
Cacng2, Cdc37l1, Mettl9, Nol3, Spry4
